Regulon: sinR regulon
Species: Bacillus subtilis subsp. subtilis str. 168
Database: Abasy Atlas
Regulator gene: BSU24610, master regulator of biofilm formation

Repressed targets (49):
- epsN (BSU34230), pyridoxal phosphate-dependent aminotransferase EpsN: weak evidence
- epsO (BSU34220), pyruvyl transferase EpsO: weak evidence
- epsL (BSU34250), sugar transferase EpsL: weak evidence
- epsM (BSU34240), acetyltransferase EpsM: weak evidence
- epsJ (BSU34280), glycosyltransferase EpsJ: weak evidence
- epsK (BSU34265), membrane protein EpsK: weak evidence
- epsH (BSU34300), glycosyltransferase EpsH: weak evidence
- epsI (BSU34290), pyruvyl transferase EpsI: weak evidence
- epsF (BSU34320), glycosyltransferase EpsF: weak evidence
- epsG (BSU34310), transmembrane protein EpsG: weak evidence
- epsD (BSU34340), glycosyltransferase EpsD: weak evidence
- lytF (BSU09370), peptidoglycan endopeptidase LytF: weak evidence
- lytA (BSU35640), membrane-bound protein LytA: weak evidence
- epsC (BSU34350), polysaccharide biosynthesis protein EpsC: weak evidence
- lytC (BSU35620), N-acetylmuramoyl-L-alanine amidase LytC: weak evidence
- lytB (BSU35630), amidase enhancer: weak evidence
- rok (BSU14240), repressor rok: weak evidence
- aprE (BSU10300), subtilisin E: weak evidence
- ywbD (BSU38360), ribosomal RNA large subunit methyltransferase YwbD: weak evidence
- degS (BSU35500), signal transduction histidine-protein kinase/phosphatase DegS: weak evidence
- mstX (BSU31321), protein mistic: weak evidence
- degU (BSU35490), transcriptional regulatory protein DegU: weak evidence
- sigG (BSU15330), RNA polymerase sigma-G factor: weak evidence
- sigF (BSU23450), RNA polymerase sigma-F factor: weak evidence
- yqxM (BSU24640), hypothetical protein: weak evidence
- sipW (BSU24630), signal peptidase I W: weak evidence
- kapB (BSU31460), kinase-associated lipoprotein B: weak evidence
- spoIIGA (BSU15310), sporulation sigma-E factor-processing peptidase: weak evidence
- rapG (BSU40300), response regulator aspartate phosphatase G: weak evidence
- epsE (BSU34330), glycosyltransferase EpsE: weak evidence
- kinB (BSU31450), sporulation kinase B: weak evidence
- tasA (BSU24620), spore coat protein N: weak evidence
- spoIIAB (BSU23460), anti-sigma F factor: weak evidence
- phrG (BSU40310), phosphatase RapG inhibitor: weak evidence
- pnbA (BSU34390), para-nitrobenzyl esterase: weak evidence
- slrR (BSU34380), HTH-type transcriptional regulator SlrR: weak evidence
- sigE (BSU15320), RNA polymerase sigma-E factor: weak evidence
- yveK (BSU34370), modulator of protein tyrosine kinase EpsB involved in biofilm matrix formation: weak evidence
- yvgN (BSU33400), glyoxal reductase: weak evidence
- spoIIAA (BSU23470), anti-sigma F factor antagonist: weak evidence
- yveL (BSU34360), protein tyrosine kinase involved in biofilm matrix formation: weak evidence
- spoVG (BSU00490), septation protein SpoVG: weak evidence
- epr (BSU38400), minor extracellular protease epr: weak evidence
- lutA (BSU34050), iron-sulfur oxidase subunit used in L-lactate utilization: weak evidence
- lutC (BSU34030), component of an iron-sulfur oxidase for L-lactate utilization: weak evidence
- lutB (BSU34040), component of an iron-sulfur oxidase linked to L-lactate utilization: weak evidence
- sinR (BSU24610), XRE family transcriptional regulator: weak evidence
- sinI (BSU24600), SinR antagonist SinI: weak evidence
- yugO (BSU31322), potassium channel protein YugO: weak evidence
